# St8sia6 (Alpha-2,8-sialyltransferase 8F, Q8K4T1), Mus musculus

Lipid metabolism enzyme curated in SwissLipids (SLP:000001419). Curated reactions: 10.

1. CMP-N-acetyl-beta-neuraminate + α-N-acetylneuraminyl-(2→3)-β-D-galactosyl-(1→4)-β-D-glucosyl-(1↔1)-ceramide => CMP(2-) + H+ + α-N-acetylneuraminyl-(2→8)-α-N-acetylneuraminyl-(2→3)-β-D-galactosyl-(1→4)-β-D-glucosyl-(1↔1)-ceramide (RHEA:48289)
2. CMP-N-acetyl-beta-neuraminate + Ganglioside GM3 (d18:1) => H+ + CMP(2-) + Ganglioside GD3 (d18:1) (RHEA:41761)
3. CMP-N-acetyl-beta-neuraminate + Ganglioside GD1a (d18:1) => Ganglioside GT1a (d18:1) + CMP(2-) + H+ (RHEA:41769)
4. α-N-acetylneuraminosyl-(2→3)-β-D-galactosyl-(1→3)-N-acetyl-β-D-galactosaminyl-(1→4)-[α-N-acetylneuraminosyl-(2→3)]-β-D-galactosyl-(1→4)-β-D-glucosyl-(1↔1ʼ)-ceramide + CMP-N-acetyl-beta-neuraminate => H+ + alpha-N-acetylneuraminosyl-(2->8)-alpha-N-acetylneuraminosyl-(2->3)-beta-D-galactosyl-(1->3)-N-acetyl-beta-D-galactosaminyl-(1->4)-[alpha-N-acetylneuraminosyl-(2->3)]-beta-D-galactosyl-(1->4)-beta-D-glucosyl-(11')-ceramide + CMP(2-) (RHEA:48913)
5. CMP-N-acetyl-beta-neuraminate + Ganglioside GM1b (d18:1) => Ganglioside GD1c (d18:1) + CMP(2-) + H+ (RHEA:47577)
6. alpha-N-acetylneuraminosyl-(2->3)-beta-D-galactosyl-(1->3)-N-acetyl-beta-D-galactosaminyl-(1->4)-beta-D-galactosyl-(1->4)-beta-D-glucosyl-(11')-ceramide + CMP-N-acetyl-beta-neuraminate => alpha-N-acetylneuraminosyl-(2->8)-alpha-N-acetylneuraminosyl-(2->3)-beta-D-galactosyl-(1->3)-N-acetyl-beta-D-galactosaminyl-(1->4)-beta-D-galactosyl-(1->4)-beta-D-glucosyl-(11')-N-ceramide + H+ + CMP(2-) (RHEA:48917)
7. CMP-N-acetyl-beta-neuraminate + Ganglioside GM4 (d18:1) => alpha-N-acetylneuraminosyl-(2->8)-alpha-N-acetylneuraminosyl-(2->3)-beta-D-galactosyl-(11')-N-acylsphing-4-enine + CMP(2-) + H+ (RHEA:48925)
8. N-acetyl-α-neuraminosyl-(2→3)-D-galactosylceramide + CMP-N-acetyl-beta-neuraminate => H+ + CMP(2-) + alpha-N-acetylneuraminosyl-(2->8)-alpha-N-acetylneuraminosyl-(2->3)-beta-D-galactosyl-(11')-ceramide (RHEA:48929)
9. Ganglioside GT1b (d18:1) + CMP-N-acetyl-beta-neuraminate => H+ + CMP(2-) + Ganglioside GQ1b (d18:1) (RHEA:41773)
10. CMP-N-acetyl-beta-neuraminate + α-N-acetylneuraminosyl-(2→3)-β-D-galactosyl-(1→3)-N-acetyl-β-D-galactosaminyl-(1→4)-[α-N-acetylneuraminosyl-(2→8)-α-N-acetylneuraminosyl-(2→3)]-β-D-galactosyl-(1→4)-β-D-glucosyl-(1↔1ʼ)-ceramide => alpha-N-acetylneuraminosyl-(2->8)-alpha-N-acetylneuraminosyl-(2->3)-beta-D-galactosyl-(1->3)-N-acetyl-beta-D-galactosaminyl-(1->4)-[alpha-N-acetylneuraminosyl-(2->8)-alpha-N-acetylneuraminosyl-(2->3)]-beta-D-galactosyl-(1->4)-beta-D-glucosyl-(11')-ceramide + CMP(2-) + H+ (RHEA:48933)